msrb3 (ZFIN:ZDB-GENE-040625-74)
Organism: Danio rerio
Type: Gene Ontology causal activity model

Annotated activities:
- msrb3 acts causally upstream of or within inner ear development [mutant phenotype: PMID 26505252]